Pathway figure: Metabolomics of osteoarthritis: emerging novel markers and their potential clinical utility
Paper: Metabolomics of osteoarthritis: emerging novel markers and their potential clinical utility. Guangju Zhai, et al. Rheumatology (Oxford). 2018 Dec;57(12):2087-2095. PMC6256328, F2
Possible Homo sapiens genes, matched automatically to the figure's text: PLA2G1B, PLA2G2A, PLA2G6, PLA2G3, PLA2G5, PLA2G7, PLA2G10, PLA2G12A, PLA2G12B, PLA2G2C, PLA2G2D, PLA2G2E, PLA2G2F, PLA2G4A, PLA2G4C, PLA2G4D, TNF, IL6, IL1B, PCLAF

Caption: Schematic overview of phosphatidylcholines to lysophosphatidylcholine metabolic pathway in relation to OAPhosphatidylcholines include both acyl-acyl phosphatidylcholine and acyl-alkyl phosphatidylcholine, where the latter is an ether lipid and potential precursor for synthesis of platelet activating factor. Proinflammatory cytokines such as TNF-α, IL-1β and IL-6 have their effects either through overactivating the expression of PLA2 or independently on cartilage damage and joint pain. PAF: platelet-activating factor; PLA2: phospholipase A2.
